LHB: pathway-derived functional interactions
Reactome functional interaction network. Organism: Homo sapiens.

LHB acts on [activation] HSD17B3, HSD3B1, HSD3B2.
LHB is acted on by [catalysis, same complex, shared input] GNAS, GNB1, GNG2.
LHB is acted on by [catalysis, shared input] ADORA2B.
LHB is acted on by [catalysis] CHST8.
LHB is acted on by [expression control] EGR1, SP3.
LHB is functionally linked, without direction, to [same complex, shared input] CGA, LHCGR.
LHB is functionally linked, without direction, to [same reaction] POMC.